Kinetic measurements of one enzymatic reaction
Homo sapiens: non-specific serine/threonine protein kinase (EC 2.7.11.1).
  - forward direction; rate law Michaelis-Menten; recombinant; pH 7.5, 30 °C; concentration(Arg-Pro-Arg-Thr-Gly-Ser-Phe) 0 to 3e-05 M, concentration(ATP) 0.0001 M, Km(Arg-Pro-Arg-Thr-Gly-Ser-Phe) 2.5e-05 M, concentration(unknown compound) 3.333e-09 M s^-1, Vmax 3.883e-06 mol s^-1 g^-1

Reaction: ATP + Arg-Pro-Arg-Thr-Gly-Ser-Phe <-> ADP + Arg-Pro-Arg-Thr-Gly-Ser-phosphate-Phe (SABIO-RK)